Curated chemical-gene interactions, Comparative Toxicogenomics Database
Organism: Homo sapiens

The compound results in increased secretion of protein modified form:
- APP (PMID 22906069)

Effects on cell and tissue processes:
- [[Plasticizers co-treated with Cosmetics co-treated with Flame Retardants co-treated with perfluorooctanoic acid co-treated with Phytoestrogens] affects CTP metabolic process] which affects the abundance of the compound, in MCF-7 Cells (PMID 33325755)

Compound: Cytidine Triphosphate (MeSH D003570)
